CXCR6 (Homo sapiens): relations recorded in Comparative Toxicogenomics Database
Gene-to-gene relations here were derived automatically, often by joining two papers through a shared chemical. They need not mean that one gene acts on the other.

CXCR6 is affected by CGP 52608 [PMID 28238834]; aripiprazole [PMID 31476115]; benzene [PMID 19162166]; beta-naphthoflavone [PMID 32858204]; endocannabinoid [PMID 30102254]; methotrexate [PMID 24449571]; nickel atom [PMID 24768652, 25583101]; ozone [PMID 31476115]; paracetamol [PMID 26690555]; testosterone [PMID 34719554].
CXCR6 is in a complex with CXCL16; RORA.